Organism: Homo sapiens
Source: PhosphoSitePlus regulatory sites

Modified sites with a known effect (3):
- Y220 phosphorylation: SMPGNRLyVHPDSPN | domain T-box | function: molecular association, regulation | process: cell differentiation, altered; cell growth, induced; transcription, induced | other binding: DNA (induced) | PMID 21690296
- Y266 phosphorylation: VLQSLHKyQPRLHIV | domain T-box | function: molecular association, regulation | process: cell differentiation, altered; cell growth, induced; transcription, induced | other binding: DNA (induced) | PMID 21690296
- Y305 phosphorylation: QFIAVTAyQNAEITQ | domain T-box | function: molecular association, regulation | process: cell differentiation, altered; cell growth, induced; transcription, induced | other binding: DNA (induced) | PMID 21690296

Protein: TBX21 (T-box transcription factor 21)
Protein type: DNA-binding; Transcription factor
UniProt: Q9UL17
